Curated chemical-gene interactions, Comparative Toxicogenomics Database
Organism: Mus musculus

The compound results in increased phosphorylation of protein:
- Mapk1, Mapk3, Mapk8, Mapk9 (PMID 15772366)
- Atf2 (PMID 28975372)
- Eif4e (PMID 9545260)
- Mapk14 (PMID 10704466)
- Rxra (PMID 16038797)

The compound results in increased expression of mRNA:
- Egr1 (PMID 9671412)
- Txnip (PMID 10843682)

The compound results in increased activity of protein:
- Mapk1 (PMID 11551972)
- Mapkapk2 (PMID 10704466)

The compound results in increased cleavage of mRNA:
- Rn18s, Rn28s1 (PMID 22491426)

The compound results in increased expression of protein modified form:
- Casp3 (PMID 29944914)

The compound results in decreased expression of mRNA:
- Hspa5 (PMID 25324550)

The compound results in decreased expression of protein:
- Hspa5 (PMID 25324550)

The compound results in decreased splicing of mRNA:
- Xbp1 (PMID 25324550)

Interactions in context:
- pyrazolanthrone inhibits the reaction [the compound results in increased phosphorylation of ATF2 protein] (PMID 28975372)
- SB 203580 inhibits the reaction [the compound results in increased phosphorylation of ATF2 protein] (PMID 28975372)
- the compound promotes the reaction [triethylene glycol dimethacrylate results in increased expression of BAX protein] (PMID 33684387)
- the compound promotes the reaction [triethylene glycol dimethacrylate results in increased cleavage of CASP3 protein] (PMID 33684387)
- the compound inhibits the reaction [TES protein inhibits the reaction [lipopolysaccharide, Escherichia coli O111 B4 results in decreased expression of CLDN1 protein]] (PMID 39237074)
- the compound affects the reaction [triethylene glycol dimethacrylate affects the activity of CS protein] (PMID 33684387)
- the compound inhibits the reaction [Tretinoin results in increased expression of CYP26A1 mRNA] (PMID 16038797)
- 1,4-bis(2-(3,5-dichloropyridyloxy))benzene promotes the reaction [[the compound co-treated with NR1I3 protein] results in increased expression of CYP2A7 mRNA] (PMID 23539296)
- [the compound co-treated with NR1I3 protein] results in increased expression of CYP2A7 mRNA (PMID 23539296)
- the compound promotes the reaction [[1,4-bis(2-(3,5-dichloropyridyloxy))benzene co-treated with NR1I3 protein] results in increased expression of CYP2B6 mRNA] (PMID 23539296)
- [the compound co-treated with 1,4-bis(2-(3,5-dichloropyridyloxy))benzene co-treated with NR1I3 protein] results in increased expression of CYP2C9 mRNA (PMID 23539296)
- SB 203580 inhibits the reaction [the compound results in increased expression of EGR1 mRNA] (PMID 9671412)
- SB 203580 inhibits the reaction [the compound results in increased phosphorylation of EIF4E protein] (PMID 9545260)
- the compound inhibits the reaction [GHRL protein inhibits the reaction [Uranium results in decreased expression of and results in decreased secretion of TNFRSF11B protein]] (PMID 29477364)
- the compound inhibits the reaction [GHRL protein inhibits the reaction [Uranium results in increased expression of and results in increased secretion of TNFSF11 protein]] (PMID 29477364)
- the compound promotes the reaction [Tretinoin results in increased expression of HOXA1 mRNA] (PMID 16038797)
- the compound inhibits the reaction [TES protein inhibits the reaction [Trinitrobenzenesulfonic Acid results in increased expression of IL1B mRNA]] (PMID 39237074)
- the compound inhibits the reaction [TES protein inhibits the reaction [Trinitrobenzenesulfonic Acid results in increased expression of IL1B protein]] (PMID 39237074)
- the compound inhibits the reaction [TES protein inhibits the reaction [Trinitrobenzenesulfonic Acid results in increased expression of IL6 mRNA]] (PMID 39237074)
- the compound inhibits the reaction [TES protein inhibits the reaction [Trinitrobenzenesulfonic Acid results in increased expression of IL6 protein]] (PMID 39237074)
- 4-amino-5-(4-methylphenyl)-7-(tert-butyl)pyrazolo(3,4-d)pyrimidine inhibits the reaction [the compound results in increased phosphorylation of MAPK1 protein] (PMID 15772366)
- SB 203580 promotes the reaction [the compound results in increased phosphorylation of MAPK1 protein] (PMID 9671412)
- MAPK14 protein affects the reaction [the compound results in increased activity of MAPKAPK2 protein] (PMID 10704466)
- 4-amino-5-(4-methylphenyl)-7-(tert-butyl)pyrazolo(3,4-d)pyrimidine inhibits the reaction [the compound results in increased phosphorylation of MAPK3 protein] (PMID 15772366)
- 4-amino-5-(4-methylphenyl)-7-(tert-butyl)pyrazolo(3,4-d)pyrimidine inhibits the reaction [the compound results in increased phosphorylation of MAPK8 protein] (PMID 15772366)
- 4-amino-5-(4-methylphenyl)-7-(tert-butyl)pyrazolo(3,4-d)pyrimidine inhibits the reaction [the compound results in increased phosphorylation of MAPK9 protein] (PMID 15772366)
- the compound promotes the reaction [Tretinoin results in increased expression of RARB mRNA] (PMID 16038797)
- pyrazolanthrone inhibits the reaction [the compound results in increased phosphorylation of RXRA protein] (PMID 16038797)
- the compound promotes the reaction [triethylene glycol dimethacrylate results in increased expression of SQSTM1 protein] (PMID 33684387)
- the compound promotes the reaction [8-Bromo Cyclic Adenosine Monophosphate results in increased expression of STAR mRNA] (PMID 15713539)
- the compound results in increased expression of and results in increased stability of STAR mRNA (PMID 15713539)
- the compound inhibits the reaction [TES protein inhibits the reaction [lipopolysaccharide, Escherichia coli O111 B4 results in decreased expression of TJP1 protein]] (PMID 39237074)
- the compound inhibits the reaction [TES protein inhibits the reaction [Trinitrobenzenesulfonic Acid results in increased expression of TNF mRNA]] (PMID 39237074)
- the compound inhibits the reaction [TES protein inhibits the reaction [Trinitrobenzenesulfonic Acid results in increased expression of TNF protein]] (PMID 39237074)

Effects on cell and tissue processes:
- the compound results in increased apoptotic DNA fragmentation, in Hybridomas (PMID 10843682)
- the compound affects the reaction [triethylene glycol dimethacrylate affects apoptotic process], in Odontoblasts, Cell Line (PMID 33684387)
- the compound promotes the reaction [triethylene glycol dimethacrylate results in decreased ATP hydrolysis activity], in Odontoblasts, Cell Line, Mitochondria (PMID 33684387)
- the compound affects the reaction [[triethylene glycol dimethacrylate affects ATP metabolic process] which affects the abundance of Adenosine Triphosphate], in Odontoblasts, Cell Line (PMID 33684387)
- the compound promotes the reaction [triethylene glycol dimethacrylate results in decreased cellular metabolic process], in Odontoblasts, Cell Line (PMID 33684387)
- the compound inhibits the reaction [INS protein results in increased establishment of protein localization to plasma membrane], in 3T3-L1 Cells (PMID 30591588)
- the compound inhibits the reaction [[INS protein results in increased establishment of protein localization to plasma membrane] which affects the localization of SLC2A4 protein], in 3T3-L1 Cells (PMID 30591588)
- the compound results in increased positive regulation of JNK cascade, in Embryo, Mammalian, Fibroblasts, Cells, Cultured (PMID 29944914)
- the compound results in increased positive regulation of p38MAPK cascade, in Embryo, Mammalian, Fibroblasts, Cells, Cultured (PMID 29944914)
- the compound results in increased positive regulation of protein kinase B signaling, in Embryo, Mammalian, Fibroblasts, Cells, Cultured (PMID 29944914)
- the compound promotes the reaction [triethylene glycol dimethacrylate results in increased protein lipidation], in Odontoblasts, Cell Line (PMID 33684387)
- the compound affects the reaction [[triethylene glycol dimethacrylate affects reactive oxygen species metabolic process] which affects the abundance of Reactive Oxygen Species], in Odontoblasts, Cell Line, Mitochondria (PMID 33684387)
- the compound affects the reaction [triethylene glycol dimethacrylate affects regulation of mitochondrial membrane potential], in Odontoblasts, Cell Line, Mitochondria (PMID 33684387)
- the compound affects the reaction [triethylene glycol dimethacrylate affects ubiquinol-cytochrome-c reductase activity], in Odontoblasts, Cell Line, Mitochondria (PMID 33684387)

Compound: Anisomycin (MeSH D000841)
